kcnc3a (ZFIN:ZDB-GENE-100901-1)
GO-CAM causal activity model. Organism: Danio rerio.

Annotated activities:
- kcnc3a acts causally upstream of or within neuron development [PMID 22736459]
- kcnc3a acts causally upstream of or within motor neuron axon guidance [PMID 22736459]
- kcnc3a has voltage-gated potassium channel activity [PMID 20712895]